Organism: Homo sapiens
Source: UniProt keyword, keyword

Members (12):
1. COQ2, COQ3, COQ4, COQ5, COQ6, COQ7, COQ8A, COQ9, PDSS1, PDSS2, RTN4IP1, UBIAD1

Category: Ubiquinone biosynthesis